Relations of Homo sapiens alpha-D-ribose in HumanCyc, through Pathway Commons
The pairs below are inferred automatically from reactions and complexes. Any citations are for those, not for the pair itself.

alpha-D-ribose is used to produce beta-D-ribose.